A KEGG ortholog group

[Functional classification]
* KEGG Orthology (KO) > Brite Hierarchies > Protein families: signaling and cellular processes > Cilium and associated proteins
* Cilium and associated proteins > Primary cilia and associated proteins > Other primary cilia associated proteins

This ortholog is cilia- and flagella-associated protein 36.
KEGG ortholog K25395
Symbol: CFAP36

[Genes in model organisms]
* Homo sapiens (human): CFAP36
* Mus musculus (house mouse): Cfap36
* Drosophila melanogaster (fruit fly): CG14367
* Caenorhabditis elegans (nematode): cfap-36
* Rattus norvegicus (rat): Cfap36
* Danio rerio (zebrafish): cfap36

[References]
* Totland C et al. Antibody to CCDC104 is associated with a paraneoplastic antibody to CDR2 (anti-Yo). Cancer Immunol Immunother 59:231-7 (2010) doi:10.1007/s00262-009-0742-3
